nfat and hypertrophy of the heart 
Signed pathway graph from BioCarta. Organism: Homo sapiens.

CaMKK/CaM/Ca ++ activates or gives rise to (+) CaMKI/CaM/Ca ++; CamKIV/CaM/Ca ++
GTP activates or gives rise to (+) HRAS; GDP
HRAS activates or gives rise to (+) HRAS; GDP; PI3K
PI3K activates or gives rise to (+) PIP3
MEF2C is released or formed from HDAC5/MEF2c
FK506 inhibits (-) NFATc
MAPK8 activates or gives rise to (+) NFATc
MCIP inhibits (-) NFATc
PIP2 activates or gives rise to (+) PIP3
PIP3 activates or gives rise to (+) PDPK1
PDPK1 activates or gives rise to (+) RPS6KB1; AKT1
AKT1 activates or gives rise to (+) GSK3B
RPS6KB1 activates or gives rise to (+) GSK3B
GSK3B activates or gives rise to (+) NFATc
RAS activating ligand/RAS activating receptor is a complex of RAS activating receptor, RAS activating ligand
RAS activating ligand/RAS activating receptor activates or gives rise to (+) SHC/GRB2/SOS-1
SHC/GRB2/SOS-1 activates or gives rise to (+) GDP
SERCA activates or gives rise to (+) Ca2+
Ca2+ is released or formed from IP3, CRT/Ca ++
CaM/Ca ++ is a complex of CaM, Ca2+
CaM/Ca ++ activates or gives rise to (+) Calcineurin
CaMKI/CaM/Ca ++ is a complex of CaMKI, CaM/Ca ++
CaMKI/CaM/Ca ++ activates or gives rise to (+) CaMKI/CaM/Ca ++ (nuc)
CaMKI/CaM/Ca ++ (nuc) activates or gives rise to (+) HDAC9
MITR/MEF2 is a complex of MEF2C, HDAC9
CamKIV/CaM/Ca ++ is a complex of CaM/Ca ++, CAMK4
CamKIV/CaM/Ca ++ activates or gives rise to (+) CamKIV/CaM/Ca ++
HDAC5 is released or formed from CaMKI/CaM/Ca ++, CamKIV/CaM/Ca ++, HDAC5/MEF2c
Calcineurin activates or gives rise to (+) NFATc
MITR/14-3-3 is a complex of YWHAH, HDAC9
neoral (tn) inhibits (-) NFATc
NFATc activates or gives rise to (+) NFATc
NFATc(+)/MEF2C/HAND1/HAND2/NKX 2.5/E12 is a complex of ELSPBP1, NKX2-5, HAND2, HAND1, NFATc, MEF2C
NFATc(+)/MEF2C/HAND1/HAND2/NKX 2.5/E12 activates transcription of (+) ADSS
NFATc(+)/GATA4 is a complex of GATA4, NFATc
NFATc(+)/GATA4 activates transcription of (+) EDN1
NFATc(+)/CBP is a complex of CREBBP, NFATc
NFATc(+)/CBP activates transcription of (+) TNF
NFATc(+)/MEF2C/GATA4 is a complex of GATA4, MEF2C, NFATc
NFATc(+)/MEF2C/GATA4 activates transcription of (+) ACTA1; NPPA 0-0; MYL2

Genes (27): ACTA1, ADSS2, AKT1, CALM3, CAMK1, CAMK4, CREBBP, EDN1, ELSPBP1, GATA4, GRB2, GSK3B, HAND1, HAND2, HDAC5, HDAC9, HRAS, MAPK8, MEF2C, MYL2, NFATC1, NKX2-5, NPPA, PDPK1, RPS6KB1, TNF, YWHAH